arabinoxylan degradation locus of Bacteroides intestinalis DSM 17393 (PUL0643)

Experimentally studied polysaccharide utilization locus (dbCAN-PUL).
Substrate: arabinoxylan
Direction: degradation
Organism: Bacteroides intestinalis DSM 17393
Genome: NZ_ABJL02000007.1, 167129-189673
Loci: BACINT_RS04710-BACINT_RS04765 (BACINT_01033-BACINT_01044)
Evidence: enzyme activity assay, liquid chromatography, high performance anion exchange chromatography, qRT-PCR, crystallization
PMID: 33469030
CAZyme families: CE1,CE6|CE1,GH3,GH43_17,GH43_2|CBM6,GH43_7|GH43_7
Paper: Degradation of complex arabinoxylans by human colonic Bacteroidetes. 33469030, Nat Commun. 2021 Jan 19;12(1):459. doi: 10.1038/s41467-020-20737-5.

Some Bacteroidetes and other human colonic bacteria can degrade arabinoxylans, common polysaccharides found in dietary fiber. Previous work has identified gene clusters (polysaccharide-utilization loci, PULs) for degradation of simple arabinoxylans. However, the degradation of complex arabinoxylans (containing side chains such as ferulic acid, a phenolic compound) is poorly understood. Here, we identify a PUL that encodes multiple esterases for degradation of complex arabinoxylans in Bacteroides species. The PUL is specifically upregulated in the presence of complex arabinoxylans. We characterize some of the esterases biochemically and structurally, and show that they release ferulic acid from complex arabinoxylans. Growth of four different colonic Bacteroidetes members, including Bacteroides intestinalis, on complex arabinoxylans results in accumulation of ferulic acid, a compound known to have antioxidative and immunomodulatory properties.

Genes in order:

BACINT_RS04710, 1-1158 (+): CAZyme, CE1
BACINT_RS04715, 1189-1887 (+): hypothetical protein
BACINT_RS04720, 1890-3341 (+): CAZyme, GH43_7 + GH43_7
BACINT_RS04725, 3774-6899 (+): transporter, TC 1.B.14.6.1
BACINT_RS04730, 6921-8642 (+): RagB/SusD family nutrient uptake outer membrane protein
BACINT_RS04735, 9084-11000 (+): CAZyme, CE6 + CE1
BACINT_RS04740, 11011-12159 (+): CAZyme, CE1
BACINT_RS04745, 12188-13168 (+): alpha/beta hydrolase
BACINT_RS04750, 13304-14362 (+): CAZyme, GH43_17
BACINT_RS04755, 14411-16999 (+): CAZyme, GH3
BACINT_RS04760, 17100-18431 (+): CAZyme, GH43_2 + CBM6
BACINT_RS04765, 18451-22545 (+): transcription factor, HTH_AraC,HTH_AraC,DBD-SUPERFAMILY + 0035607,DBD-SUPERFAMILY + 0035607,DBD-SUPERFAMILY + 0035607